Text mining of the figure suggests these Homo sapiens genes: LPA

Caption: Lipid metabolism in CML stem cells. Glycerophospholipids (phospholipids), which organize the lipid bilayer in a cell’s plasma membrane, are synthesized from lysophosphatidic acids (LPAs). LPAs originate from glycerol 3-phosphate (G3P) via the Kennedy pathway (de novo pathway). Phospholipids are converted to lysophospholipids via the Lands’ cycle (remodeling pathway), which can reverse to produce a wide variety of phospholipids. Lysophospholipids are recycled back into LPAs by lysophospholipase D enzymes such as Gdpd3. Whereas phospholipids have two hydrophobic fatty acid chains, lysophospholipids and LPAs have only one fatty acid chain. Thus, lysophospholipids and LPAs are more hydrophilic than phospholipids and can act as lipid second messengers. We recently demonstrated that CML stemness in vivo depends on Gdpd3 and its function in lysophospholipid metabolism [].
Paper: Role of Lysophospholipid Metabolism in Chronic Myelogenous Leukemia Stem Cells. Kazuhito Naka. Cancers (Basel). 2021 Jul;13(14):3434. PMC8305981, F1
Pathway figure: Lysophospholipid Metabolism in Chronic Myelogenous Leukemia Stem Cells
